Pathway figure: You are what you Eat: O-Linked N-acetylglucosamine in Disease, Development and Epigenetics
Paper: You are what you Eat: O-Linked N-acetylglucosamine in Disease, Development and Epigenetics. Stéphanie OLIVIER-VAN STICHELEN, et al. Curr Opin Clin Nutr Metab Care. ;18(4):339-345. PMC4479189, F1

Caption: O-GlcNAc cycling is a nutrient-dependent modification capable of generating a graded signaling output to a multitude of simultaneous targets. Directly supplied by the breakdown of food, 2 to 3% of glucose entering cells is driven to the Hexosamine Biosynthetic Pathway to generate UDP-GlcNAc using other nutrient derived precursors. The breakdown of foods to produce metabolites is represented by the stylized bubbles. O-GlcNAc Transferase (OGT) uses the varying levels of UDP-GlcNAc to O-GlcNAcylate serine or threonine residue of diverse intracellular proteins (nuclear, cytoplasmic or mitochondrial). The O-GlcNAcase (OGA) hydrolyzes the GlcNAc moiety and creates a dynamic posttranslational protein modification. This, in turn, impacts canonic phosphorylation-dependent signaling cascades, alters protein stability, and may cause direct enzyme activation. Thus, levels of food-derived metabolites are integrated, amplified and transduced by the Hexosamine signaling pathway.
